Curated chemical-gene interactions, Comparative Toxicogenomics Database
Organism: Rattus norvegicus

Interactions in context:
- [the compound binds to and results in decreased activity of HRH1 protein] which affects the susceptibility to Histamine (PMID 12832840)
- the compound inhibits the reaction [Toluene 2,4-Diisocyanate results in increased expression of HRH1 mRNA] (PMID 19075512)
- the compound inhibits the reaction [Toluene 2,4-Diisocyanate results in increased expression of IL4 mRNA] (PMID 19075512)

Effects on cell and tissue processes:
- the compound inhibits the reaction [potassium superoxide results in increased histamine secretion mediated by immunoglobulin], in Peritoneum, Mast Cells (PMID 10969723)
- the compound results in increased regulation of heart rate, in Heart (PMID 9232548)

Compound: epinastine (MeSH C053090)
